Organism: Chlorobium luteolum (strain DSM 273 / BCRC 81028 / 2530) (Pelodictyon luteolum)

Sub-pathway: (R)-pantoate from 3-methyl-2-oxobutanoate
Step 1 of 2: 3-methyl-2-oxobutanoate hydroxymethyltransferase, gene panB (Plut_1328), UniProt Q3B394, EC 2.1.2.11
  (6R)-5,10-methylene-5,6,7,8-tetrahydrofolate + 3-methyl-2-oxobutanoate + H2O = 2-dehydropantoate + (6S)-5,6,7,8-tetrahydrofolate [RHEA:11824]
  Cofactors: Mg(2+)
  Location: Cytoplasm
  Function: Catalyzes the reversible reaction in which hydroxymethyl group from 5,10-methylenetetrahydrofolate is transferred onto alpha-ketoisovalerate to form ketopantoate.
  Evidence for the pathway: by sequence model

Sub-pathway: beta-alanine from L-aspartate
Step 1 of 1: Aspartate 1-decarboxylase, gene panD (Plut_1769), UniProt Q3B208, EC 4.1.1.11
  L-aspartate + H(+) = beta-alanine + CO2 [RHEA:19497]
  Cofactors: pyruvate
  Location: Cytoplasm
  Function: Catalyzes the pyruvoyl-dependent decarboxylation of aspartate to produce beta-alanine.
  Evidence for the pathway: by sequence model

Sub-pathway: (R)-pantothenate from (R)-pantoate and beta-alanine
Step 1 of 1: Pantothenate synthetase, gene panC (Plut_1634), UniProt Q3B2E3, EC 6.3.2.1
  (R)-pantoate + beta-alanine + ATP = (R)-pantothenate + AMP + diphosphate + H(+) [RHEA:10912]
  Location: Cytoplasm
  Evidence for the pathway: by sequence model

Pathway: (R)-pantothenate biosynthesis (cofactor biosynthesis) in Chlorobium luteolum (strain DSM 273 / BCRC 81028 / 2530) (Pelodictyon luteolum).
